Protein: SYN1 (synapsin I)
Organism: Bos taurus
Source: PhosphoSitePlus regulatory sites
Protein type: Vesicle
UniProt: P17599

Modified sites with a known effect (2):
- Y301 phosphorylation: VVALTKTyATTEPFI | domain Synapsin_C | function: molecular association, regulation | protein binding: SYN1 (induced) | note: increases SYN1 oligomerization | PMID 20530578
- S553 phosphorylation: TRPPASPsPQRQAGP | function: molecular association, regulation | protein binding: ACTB (induced) | note: polymerized actin | PMID 24849359
